kcnk2a (ZFIN:ZDB-GENE-061226-2)
Organism: Danio rerio
Type: Gene Ontology causal activity model

Annotated activities:
- kcnk2a has mechanosensitive monoatomic ion channel activity [PMID 30333618]